EC 4.2.1.150: short-chain-enoyl-CoA hydratase (BRENDA)
Reaction: a short-chain (3S)-3-hydroxyacyl-CoA = a short-chain trans-2-enoyl-CoA + H2O
Class: Lyases > Carbon-oxygen lyases > Hydro-lyases
Synonyms: 3-hydroxyacyl-CoA dehydratase, 3-hydroxybutyryl-CoA dehydratase, crotonase, crotonyl-CoA hydratase, crt, L-3-hydroxyacyl-CoA hydro-lyase, More, Msed_0399
BRENDA pathways: CO2 fixation in Crenarchaeota; butanoate fermentation; lipid metabolism; tryptophan metabolism
KEGG pathways: Aminobenzoate degradation; Benzoate degradation; Biosynthesis of secondary metabolites; Butanoate metabolism; Fatty acid degradation; Fatty acid elongation; Glyoxylate and dicarboxylate metabolism; Lysine degradation; Microbial metabolism in diverse environments; Tryptophan metabolism; Valine, leucine and isoleucine degradation
MetaCyc pathways: 3-hydroxypropanoate/4-hydroxybutanate cycle; L-glutamate degradation V (via hydroxyglutarate); L-isoleucine degradation I; L-valine degradation I; acetyl-CoA fermentation to butanoate; crotonate fermentation (to acetate and cyclohexane carboxylate); ethylmalonyl-CoA pathway; gallate degradation III (anaerobic); glutaryl-CoA degradation; oleate beta-oxidation; propanoate fermentation to 2-methylbutanoate; pyruvate fermentation to butanoate; pyruvate fermentation to butanol I; pyruvate fermentation to butanol II (engineered); pyruvate fermentation to hexanol (engineered)

Scherf, U.; Buckel, W. Purification and properties of an iron-sulfur and FAD-containing 4-hydroxybutyryl-CoA dehydratase/vinylacetyl-CoA DELTA3-DELTA2-isomerase from Clostridium aminobutyricum (1993), Eur. J. Biochem., 215, 421-429.
Organisms: Clostridium aminobutyricum
Substrates and products: crotonyl-CoA + H2O -> 3-hydroxybutyryl-CoA
Names used: 3-hydroxyacyl-CoA dehydratase; crotonase

Waterson, R.M.; Conway, R.S. Enoyl-CoA hydratases from Clostridium acetobutylicum and Escherichia coli (1981), Methods Enzymol., 71, 421-430.
Organisms: Clostridium acetobutylicum
Natural substrates and products: crotonyl-CoA + H2O -> 3-hydroxybutyryl-CoA
Substrates and products: hexenoyl-CoA + H2O -> ?
Inhibitors (-): crotonyl-CoA (the enzyme is markedly sensitive to inhibition by crotonyl-CoA at concentrations greater than about 0.075 mM); not inhibited by hexenoyl-CoA
KM: 0.03 mM for crotonyl-CoA (at pH 8.0 and 25°C); 0.13 mM for hexenoyl-CoA (at pH 8.0 and 25°C)
Subunits: homotetramer (4 * 40000, SDS-PAGE)
Molecular weight: 40000 Da (4 * 40000, SDS-PAGE); 158000 Da (sedimentation equilibrium analysis and gel filtration)
Storage: 4 or -20°C, Tris-HCl, pH 8.0, rapid loss of activity
Purification: acetone precipitation, Sephadex G-200 gel filtration, and DEAE-Sephadex column chromatography
Names used: crotonase; L-3-hydroxyacyl-CoA hydro-lyase; cf. EC 4.2.1.17

Waterson, R.M.; Castellino, F.J.; Hass, G.M.; Hill, R.L. Purification and characterization of cortonase from Clostridium acetobutylicum (1972), J. Biol. Chem., 247, 5266-5271.
Organisms: Clostridium acetobutylicum
Substrates and products: a short-chain trans-2-enoyl-CoA + H2O -> short-chain (3S)-3-hydroxyacyl-CoA (the enzyme is specific for short chain fatty acyl-CoA substrates and is sensitive to high concentrations of crotonyl-CoA. It requires a complete coenzyme A thioester substrate for efficient catalysis); crotonyl-CoA + H2O -> ?; hexenoyl-CoA + H2O -> ? (higher analogs are not hydrated)
Inhibitors (-): crotonyl-CoA
KM: 0.03 mM for crotonyl-CoA (25°C, pH 7.5); 0.13 mM for hexenoyl-CoA (25°C, pH 7.5)
Specific activity: 6155 µmol/min/mg (25°C, pH 7.5)
Subunits: tetramer (4 * 43000, SDS-PAGE)
Molecular weight: 43000 Da (4 * 43000, SDS-PAGE); 158000 Da (sedimentation equilibrium studies)
pH optimum: 7.5 (assay at)
Temperature optimum: 25 °C (assay at)
Stability: lyophilization results in negligible loss of enzymatic activity
Names used: 3-hydroxybutyryl-CoA dehydratase; crotonase; crt

Boynton, Z.L.; Bennett, G.N.; Rudolph, F.B. Cloning, sequencing, and expression of clustered genes encoding beta-hydroxybutyryl-coenzyme A (CoA) dehydrogenase, crotonase, and butyryl-CoA dehydrogenase from Clostridium acetobutylicum ATCC 824 (1996), J. Bacteriol., 178, 3015-3024.
Organisms: Clostridium acetobutylicum
Substrates and products: crotonyl-CoA + H2O -> 3-hydroxybutyryl-CoA
Subunits: x * 29000, SDS-PAGE; x * 28200, calculated from amino acid sequence
Molecular weight: 28200 Da (x * 28200, calculated from amino acid sequence); 29000 Da (x * 29000, SDS-PAGE)
Cloning: expressed in Escherichia coli XL1-Blue cells
Names used: crotonase; crt

Willadsen, P.; Buckel, W. Assay of 4-hydroxybutyryl-CoA dehydratase from Clostridium aminobutyricum (1990), FEMS Microbiol. Lett., 70, 187-191.
Organisms: Clostridium acetobutylicum
Natural substrates and products: 3-hydroxybutyryl-CoA -> crotonyl-CoA + H2O
Names used: crotonase

Hawkins, A.B.; Adams, M.W.; Kelly, R.M. Conversion of 4-hydroxybutyrate to acetyl coenzyme A and its anapleurosis in the Metallosphaera sedula 3-hydroxypropionate/4-hydroxybutyrate carbon fixation pathway (2014), Appl. Environ. Microbiol., 80, 2536-2545.
Organisms: Metallosphaera sedula, Metallosphaera sedula DSM 5348
Protein: Msed_0399 (A4YDS4) [Metallosphaera sedula, Metallosphaera sedula DSM 5348]
Natural substrates and products: crotonyl-CoA + H2O -> (S)-3-hydroxybutanoyl-CoA (the enzyme is involved in the 3-hydroxypropionate/4-hydroxybutyrate carbon fixation pathway) [Metallosphaera sedula, Metallosphaera sedula DSM 5348]
Substrates and products: crotonyl-CoA + H2O -> (S)-3-hydroxybutanoyl-CoA [Metallosphaera sedula, Metallosphaera sedula DSM 5348]
KM: 0.07 mM for crotonyl-CoA (pH 8.0, 70°C) [Metallosphaera sedula]
kcat: 19 s-1 for crotonyl-CoA (pH 8.0, 70°C) [Metallosphaera sedula]
kcat/KM: 260 mM-1 s-1 for crotonyl-CoA (pH 8.0, 70°C) [Metallosphaera sedula]
Function: physiological function (the enzyme is involved in the 3-hydroxypropionate/4-hydroxybutyrate carbon fixation pathway) [Metallosphaera sedula]
pH optimum: 8 (assay at) [Metallosphaera sedula]
Temperature optimum: 70 °C (assay at) [Metallosphaera sedula]
Cloning: recombinantly expressed in Escherichia coli [Metallosphaera sedula]
Names used: crotonyl-CoA hydratase [Metallosphaera sedula]; Msed_0399 (locus name) [Metallosphaera sedula]

Ramos-Vera, W.H.; Weiss, M.; Strittmatter, E.; Kockelkorn, D.; Fuchs, G. Identification of missing genes and enzymes for autotrophic carbon fixation in crenarchaeota (2011), J. Bacteriol., 193, 1201-1211.
Organisms: Metallosphaera sedula, Metallosphaera sedula DSM 5348
Protein: Msed_0399 (A4YDS4) [Metallosphaera sedula, Metallosphaera sedula DSM 5348]
Natural substrates and products: crotonyl-CoA + H2O -> (S)-3-hydroxybutanoyl-CoA (the enzyme is involved in autotrophic carbon fixation) [Metallosphaera sedula, Metallosphaera sedula DSM 5348]
Substrates and products: crotonyl-CoA + H2O -> (S)-3-hydroxybutanoyl-CoA (bifunctional crotonyl-CoA hydratase/(S)-3-hydroxybutanoyl-CoA dehydrogenase (EC 4.2.1.150/EC 1.1.1.35)) [Metallosphaera sedula, Metallosphaera sedula DSM 5348]
KM: 0.3 mM for crotonyl-CoA (pH 8.0, 65°C) [Metallosphaera sedula]
Specific activity: 3-8 µmol/min/mg (pH 8.0, 65°C, native enzyme, autotrophically- or heterotrophically-grown cell) [Metallosphaera sedula]
Function: physiological function (the enzyme is involved in autotrophic carbon fixation) [Metallosphaera sedula]
Source tissue: culture condition:autotrophically-grown cell [Metallosphaera sedula]; culture condition:heterotrophically-grown cell [Metallosphaera sedula]
Subunits: x * 70000, SDS-PAGE [Metallosphaera sedula]
Molecular weight: 70000 Da (x * 70000, SDS-PAGE) [Metallosphaera sedula]
pH optimum: 8 (assay at) [Metallosphaera sedula]
Temperature optimum: 65 °C (assay at) [Metallosphaera sedula]
Cloning: expression in Escherichia coli [Metallosphaera sedula]
Names used: Msed_0399 (locus name, bifunctional crotonyl-CoA hydratase/(S)-3-hydroxybutanoyl-CoA dehydrogenase (EC 4.2.1.150/EC 1.1.1.35)) [Metallosphaera sedula]

Kim, E.J.; Kim, Y.J.; Kim, K.J. Structural insights into substrate specificity of crotonase from the n-butanol producing bacterium Clostridium acetobutylicum (2014), Biochem. Biophys. Res. Commun., 451, 431-435 .
Organisms: Clostridium acetobutylicum, Clostridium acetobutylicum ATCC 824 / DSM 792 / JCM 1419 / LMG 5710 / VKM B-1787
Protein: crt (P52046) [Clostridium acetobutylicum, Clostridium acetobutylicum ATCC 824 / DSM 792 / JCM 1419 / LMG 5710 / VKM B-1787]
Substrates and products: 3-hydroxybutyryl-CoA <=> crotonyl-CoA + H2O [Clostridium acetobutylicum, Clostridium acetobutylicum ATCC 824 / DSM 792 / JCM 1419 / LMG 5710 / VKM B-1787]; enzyme residues Ser69 and Ala24 are signature residues of CaCRT, resulting in a distinct ADP binding mode wherein the ADP moiety of acetoacetyl-CoA is bound at a different position compared with other crotonases. The substrate specificity of crotonase enzymes is determined by both the structural feature of the a3 helix region and the residues contributing the enoyl-CoA binding pocket. A tight formed a3 helix and two phenylalanine residues, Phe143 and Phe233, aid CaCRT to accommodate crotonyl-CoA as the substrate. Phe143 and Phe233 are key residues for the constitution of the crotonyl binding pocket to accommodate the four-carbon crotonyl-CoA as a substrate [Clostridium acetobutylicum, Clostridium acetobutylicum ATCC 824 / DSM 792 / JCM 1419 / LMG 5710 / VKM B-1787]
Function: substrate binding pocket structure and mechanism, overview. CaCRT uses a unique CoA binding mode. The Ser69 residue in CaCRT is hydrogen-bonded with N6 of AcAc-CoA, in contrast to the corresponding Lys101 and Val74 residues in ECH and DmdD, and is involved in the stabilization of the adenine ring. Moreover, Ala24 of CaCRT is located near the phosphate moiety, whereas the corresponding Lys31 residue of DmdD is hydrogen-bonded with this moiety [Clostridium acetobutylicum]; physiological function (the enzyme catalyzes the dehydration of 3-hydroxybutyryl-CoA to crotonyl-CoA in the n-butanol biosynthetic pathway, molecular mechanism) [Clostridium acetobutylicum]
Variants: F143A (site-directed mutagenesis, almost inactive mutant) [Clostridium acetobutylicum]; F233A (site-directed mutagenesis, almost inactive mutant) [Clostridium acetobutylicum]; F82A (site-directed mutagenesis, the mutant shows similar activity compared to wild-type enzyme) [Clostridium acetobutylicum]
Subunits: hexamer (a dimer of trimers) [Clostridium acetobutylicum]; the CaCRT monomer consists of an N-terminal (NTD) and a C-terminal domain (CTD). The NTD (beta1-beta7 and alpha1-alpha9) harbors the canonical crotonase fold, where a large beta-sheet (beta1-beta4 and beta6) is organized with a small beta-sheet (beta5 and beta7) forming two perpendicular beta-sheets. The CTD consists of three alpha-helices (alpha10-alpha12), and this domain mediates the oligomerization of CaCRT. Additionally, the extended alpha-helix (alpha12) interacts with the NTD of a neighboring monomer and participates in the formation of its substrate binding site. The CTDs of six monomers participate mainly in the formation of the hexameric interface [Clostridium acetobutylicum]
pH optimum: 7.5 (assay at) [Clostridium acetobutylicum]
Temperature optimum: 25 °C (assay at) [Clostridium acetobutylicum]
Crystal structure: purified recombinant His6-tagged enzyme in apo- and acetoacetyl-CoA bound forms, from precipitant solution containing 30% PEG 400, 0.1 M sodium cacodylate, pH 6.5, and 0.2 M lithium sulfate, 22°C, 5 days, X-ray diffraction structure determination and analysis at 2.0-2.2 A resolution, molecular replacement and modelling [Clostridium acetobutylicum]
Cloning: the CaCRT coding gene (Met1-Arg261) is amplified by PCR using the chromosomal DNA of Clostridium acetobutylicum strain ATCC 824 as a template, recombinant expression of C-terminally His6-tagged wild-type and mutant enzymes in Escherichia coli strain B834 [Clostridium acetobutylicum]
Purification: recombinant C-terminally His6-tagged wild-type and mutant enzymes from Escherichia coli strain B834 by nickel affinity chromatography and gel filtration [Clostridium acetobutylicum]
Names used: CaCRT [Clostridium acetobutylicum]; crotonase [Clostridium acetobutylicum]

Reisse, S.; Garbe, D.; Brueck, T. Identification and characterization of a highly thermostable crotonase from Meiothermus ruber (2015), J. Mol. Catal. B, 112, 40-44 .
Organisms: Meiothermus ruber, Meiothermus ruber DSM 1279
Protein: Mrub_2284 (D3PLE5) [Meiothermus ruber, Meiothermus ruber DSM 1279]
Reaction and mechanism: a short-chain (3S)-3-hydroxyacyl-CoA = a short-chain trans-2-enoyl-CoA + H2O (the Mr-Crt catalytic mechanism constitutes a concerted attack by the two glutamate residues. While Glu143 of Mr-Crt protonates the substrate, Glu123 abstracts a proton from a bound water molecule. The Gly120 activates the substrate by a hydrogen bond to the oxygen of the enoyl moiety of the CoA ester. The binding pocket for the CoA moiety is formed by characteristic hydrophobic amino acids and lysine residues) [Meiothermus ruber]
Natural substrates and products: crotonyl-CoA + H2O <=> 3-hydroxybutyryl-CoA [Meiothermus ruber, Meiothermus ruber DSM 1279]
Inhibitors (-): butanol (50% inhibition at 2% v/v, 80% at 8% v/v) [Meiothermus ruber]
KM: 0.03 mM for crotonyl-CoA (pH 7.0, 50°C, recombinant His-tagged enzyme) [Meiothermus ruber]
kcat: 14.9 s-1 for crotonyl-CoA (pH 7.0, 50°C, recombinant His-tagged enzyme) [Meiothermus ruber]
kcat/KM: 496.7 mM-1 s-1 for crotonyl-CoA (pH 7.0, 50°C, recombinant His-tagged enzyme) [Meiothermus ruber]
Function: The Mr-Crt catalytic triad is formed by residues Gly120, Glu123 and Glu143 [Meiothermus ruber]
Subunits: homotetramer (4 * 30000, about, sequence calculation) [Meiothermus ruber]
Molecular weight: 140000 Da (native PAGE, recombinant enzyme) [Meiothermus ruber]
pH optimum: 7 [Meiothermus ruber]
pH range: 6.5-7.5 (60% of maximal activity is observed at pH 6.5 and pH 7.5) [Meiothermus ruber]
Temperature optimum: 55 °C [Meiothermus ruber]
Temperature range: 30-78 °C (activity range, 20% of maximal activity at 30°C, 60% at 75°C, over 80% at 50-70°C, and maximal activity at 55°C) [Meiothermus ruber]
Thermal stability: 50 °C (the purified recombinant His-tagged enzyme Mr-Crt displays an extended half-life of over 1 month, IT50: 743 h) [Meiothermus ruber]; 50-70 °C (purified recombinant His-tagged enzyme, 80% activity remaining after 5 min) [Meiothermus ruber]
Organic solvents: Butanol (inhibits the enzyme activity, 45% inhibition at 2% v/v, 80% at 8% v/v) [Meiothermus ruber]
Cloning: gene Mrub_2284, DNA and amino acid sequence determination and analysis, sequence comparisons and phylogenetic analysis, recombinant expression of C-terminally His-tagged enzyme in Escherichia coli strain Rosetta (DE3), subcloning in Escherichia coli strain XL-1 Blue [Meiothermus ruber]
Purification: recombinant His-tagged enzyme from Escherichia coli strain Rosetta (DE3) by nickel affinity chromatography and desalting gel filtration [Meiothermus ruber]
Names used: crotonase [Meiothermus ruber]; Mr-Crt [Meiothermus ruber]; Mrub_2284 [Meiothermus ruber]

Liu, S.; Yu, H.; Liu, Y.; Liu, X.; Zhang, Y.; Bu, C.; Yuan, S.; Chen, Z.; Xie, G.; Li, W.; Xu, B.; Yang, J.; He, L.; Jin, T.; Xiong, Y.; Sun, L.; Liu, X.; Han, C.; Cheng, Z.; Liang, J.; Shang, Y. Chromodomain protein CDYL acts as a crotonyl-CoA hydratase to regulate histone crotonylation and spermatogenesis (2017), Mol. Cell, 67, 853-866.e5 .
Organisms: Homo sapiens, Mus musculus, Mus musculus C57BL/6
Protein: CDYL (Q9Y232) [Homo sapiens]; Cdyl (Q9WTK2) [Mus musculus, Mus musculus C57BL/6]
Natural substrates and products: crotonyl-CoA + H2O <=> 3-hydroxybutyryl-CoA [Homo sapiens, Mus musculus, Mus musculus C57BL/6]
KM: steady-state kinetics of the CDYL-catalyzed hydratation reaction compared to mitochondrial metabolic enzyme enoyl-CoA hydratase (ECH, EC 4.2.1.17) as a positive control [Homo sapiens]
Function: evolution (the C-terminal CoAP domain of the CDY family proteins including CDYL has a three-dimensional structure closely resembling enoyl-CoA hydratase, which catalyzes the hydratation of 2-trans-enoyl-CoA into beta-hydroxyacyl-CoA in mitochondria during beta-oxidation of fatty acids) [Homo sapiens, Mus musculus]; malfunction (Cdyl knockout mice are embryonically lethal or died shortly after birth with significantly reduced levels of histone Kcr in elongating spermatids from Cdyl transgenic mice compared to that from wild-type mice, although the level of histone acetylation is comparable) [Mus musculus]; malfunction (the levels of total histone Kcr and H2BK12cr on the promoter of known CDYL target genes BDNF, NEUROD1, SCG10, and MYT1 increase significantly in CDYL-KO HeLa cells, whereas the regional level of H3K27me3 in these cells decreases, expression patterns, overview) [Homo sapiens]; both the chromodomain and CoAP domain of CDYL are required for its negative regulation of histone Kcr [Homo sapiens, Mus musculus]; physiological function (the chromodomain Y-like protein CDYL acts as a crotonyl-CoA hydratase to negatively regulate histone crotonylation. The chromodomain Y-like transcription corepressor CDYL negatively regulates histone Kcr by acting as a crotonyl-CoA hydratase to convert crotonyl-CoA to beta-hydroxybutyryl-CoA. This activity is intrinsically linked to the transcription repression function of CDYL and is implemented in reactivation of sex chromosome-linked genes and histone replacement during spermatogenesis. The negative regulation of histone Kcr by CDYL is intrinsically linked to its transcription repression activity and functionally implemented in the reactivation of sex chromosome-linked genes in round spermatids and genome-wide histone replacement in elongating spermatids) [Mus musculus]; physiological function (the chromodomain Y-like protein CDYL acts as a crotonyl-CoA hydratase to negatively regulate histone crotonylation. The chromodomain Y-like transcription corepressor CDYL negatively regulates histone Kcr by acting as a crotonyl-CoA hydratase to convert crotonyl-CoA to beta-hydroxybutyryl-CoA. This activity is intrinsically linked to the transcription repression function of CDYL and is implemented in reactivation of sex chromosome-linked genes and histone replacement during spermatogenesis. The negative regulation of histone Kcr by CDYL is intrinsically linked to its transcription repression activity and functionally implemented in the reactivation of sex chromosome-linked genes in round spermatids and genome-wide histone replacement in elongating spermatids. Cdyl regulates the expression of sex chromosome-linked escaped genes in postmeiotic spermatogenic cells by mainly influencing histone Kcr on the gene promoters. The enzyme is important in the physiology of male reproduction and the mechanism of the spermatogenic failure in AZFc (azoospermia factor c)-deleted infertile men) [Homo sapiens]
Localisation: mitochondrion [Homo sapiens, Mus musculus]
Source tissue: HeLa cell [Homo sapiens]; spermatid [Homo sapiens, Mus musculus]
Variants: generation of Cdyl transgenic mice by microinjection of a Cdyl construct into the pro-nuclei of fertilized oocytes, derived from intercross of C57BL/6 3 CBA F1 mice [Mus musculus]
Names used: CDYL [Homo sapiens, Mus musculus]; chromodomain Y-like protein [Homo sapiens, Mus musculus]; crotonyl-CoA hydratase [Homo sapiens, Mus musculus]; cf. EC 4.2.1.17 [Homo sapiens, Mus musculus]